Kinetic measurements of one enzymatic reaction
Ochrobactrum anthropi: D-stereospecific aminopeptidase (EC 3.4.11.19), dap (Q9ZBA9). Source: Properties of a novel D-stereospecific aminopeptidase from Ochrobactrum anthropi (PMID 2760064).
  - forward direction; pH 8, 30 °C; Vmax 0.0128 katal g^-1, concentration(D-Alanine benzylamide) 0 to 0.1 M, Km(D-Alanine benzylamide) 0.00051 M

Reaction: H2O + D-Alanine benzylamide <-> D-Alanine + Benzylamine (SABIO-RK)